Cytarabine
organism not stated, Comparative Toxicogenomics Database, MeSH D003561

Effects on cell and tissue processes:
- Cytarabine results in increased apoptotic process, in HL-60 Cells (PMID 19038561)
- Cytarabine promotes the reaction [Amsacrine results in increased nucleic acid phosphodiester bond hydrolysis] (PMID 2427489)
